Organism: Brucella melitensis biotype 2 (strain ATCC 23457)

Regulator: HTH-type transcriptional regulator BetI, gene betI (BMEA_A0591), UniProt C0RHQ4
  Function: Repressor involved in the biosynthesis of the osmoprotectant glycine betaine. It represses transcription of the choline transporter BetT and the genes of BetAB involved in the synthesis of glycine betaine (By similarity).

Sub-pathway: betaine from betaine aldehyde
Step 1 of 1: Betaine aldehyde dehydrogenase, gene betB (BMEA_A0589), UniProt C0RHQ3, EC 1.2.1.8
  betaine aldehyde + NAD(+) + H2O => glycine betaine + NADH + 2 H(+) [RHEA:15305]
  Cofactors: K(+)
  Evidence for the pathway: by sequence model

Pathway: betaine biosynthesis via choline pathway (amine and polyamine biosynthesis) in Brucella melitensis biotype 2 (strain ATCC 23457).
